MNXR206002: reaction in the MetaNetX namespace

Reaction: Losartan-M1 [side 1] = Losartan-M1 [side 2]
Mass and charge balanced. Transport between compartments.
Compounds:
- Losartan-M1 (MNXM1560665; vmhM:lstnm1), C22H23ClN6O2, charge 0, SMILES CCCCC1=NC(Cl)=C(CO)N1C(O)C1=CC=C(C2=CC=CC=C2[C+]2N=N[N-]N2)C=C1

The same reaction in each source database:
- VMH LSTNM1itr: Losartan-M1 [cytosol] => Losartan-M1 [endoplasmic reticulum]
- VMH LSTNM1tev: Losartan-M1 [cytosol] => Losartan-M1 [extracellular]
